Left side:
- 3-oxo-(11Z)-octadecenoyl-CoA [(11Z)-3-oxooctadecenoyl-CoA(4−)]: CHEBI:76555; formula C39H62N7O18P3S, charge -4; SMILES CCCCCC/C=C\CCCCCCCC(=O)CC(=O)SCCNC(=O)CCNC(=O)[C@H](O)C(C)(C)COP(=O)([O-])OP(=O)([O-])OC[C@H]1O[C@@H](n2cnc3c(N)ncnc32)[C@H](O)[C@@H]1OP(=O)([O-])[O-]
- CoA [coenzyme A(4−)]: CHEBI:57287; formula C21H32N7O16P3S, charge -4; SMILES CC(C)(COP(=O)([O-])OP(=O)([O-])OC[C@H]1O[C@@H](n2cnc3c(N)ncnc32)[C@H](O)[C@@H]1OP(=O)([O-])[O-])[C@@H](O)C(=O)NCCC(=O)NCCS
Right side:
- (9Z)-hexadecenoyl-CoA [palmitoleoyl-CoA(4−)]: CHEBI:61540; formula C37H60N7O17P3S, charge -4; SMILES CCCCCC/C=C\CCCCCCCC(=O)SCCNC(=O)CCNC(=O)[C@H](O)C(C)(C)COP(=O)([O-])OP(=O)([O-])OC[C@H]1O[C@@H](n2cnc3c(N)ncnc32)[C@H](O)[C@@H]1OP(=O)([O-])[O-]
- acetyl-CoA [acetyl-CoA(4−)]: CHEBI:57288; formula C23H34N7O17P3S, charge -4; SMILES CC(=O)SCCNC(=O)CCNC(=O)[C@H](O)C(C)(C)COP(=O)([O-])OP(=O)([O-])OC[C@H]1O[C@@H](n2cnc3c(N)ncnc32)[C@H](O)[C@@H]1OP(=O)([O-])[O-]
Reaction SMILES (left to right): CCCCCC/C=C\CCCCCCCC(=O)CC(=O)SCCNC(=O)CCNC(=O)[C@H](O)C(C)(C)COP(=O)([O-])OP(=O)([O-])OC[C@H]1O[C@@H](N2C=NC3=C2N=CN=C3N)[C@H](O)[C@@H]1OP(=O)([O-])[O-].CC(C)(COP(=O)([O-])OP(=O)([O-])OC[C@H]1O[C@@H](N2C=NC3=C2N=CN=C3N)[C@H](O)[C@@H]1OP(=O)([O-])[O-])[C@@H](O)C(=O)NCCC(=O)NCCS>>CCCCCC/C=C\CCCCCCCC(=O)SCCNC(=O)CCNC(=O)[C@H](O)C(C)(C)COP(=O)([O-])OP(=O)([O-])OC[C@H]1O[C@@H](N2C=NC3=C2N=CN=C3N)[C@H](O)[C@@H]1OP(=O)([O-])[O-].CC(=O)SCCNC(=O)CCNC(=O)[C@H](O)C(C)(C)COP(=O)([O-])OP(=O)([O-])OC[C@H]1O[C@@H](N2C=NC3=C2N=CN=C3N)[C@H](O)[C@@H]1OP(=O)([O-])[O-]
Status: preliminary, chemically balanced.

Enzymes curated in Swiss-Prot (6 proteins, 6 organisms):
- Bos taurus (Bovine): HADHB, Trifunctional enzyme subunit beta, mitochondrial (O46629; physiological direction left-to-right; by similarity)
- Homo sapiens (Human): HADHB, Trifunctional enzyme subunit beta, mitochondrial (P55084; physiological direction left-to-right; curator inference; PMID:1550553, PMID:38372965)
- Macaca fascicularis (Crab-eating macaque) (Cynomolgus monkey): HADHB, Trifunctional enzyme subunit beta, mitochondrial (Q8HXX4; physiological direction left-to-right; by similarity)
- Mus musculus (Mouse): Hadhb, Trifunctional enzyme subunit beta, mitochondrial (Q99JY0; physiological direction left-to-right; by similarity)
- Pan troglodytes (Chimpanzee): HADHB, Trifunctional enzyme subunit beta, mitochondrial (Q5R1W7; physiological direction left-to-right; by similarity)
- Rattus norvegicus (Rat): Hadhb, Trifunctional enzyme subunit beta, mitochondrial (Q60587; physiological direction left-to-right; by similarity)

These participants make up RHEA:83251: 3-oxo-(11Z)-octadecenoyl-CoA + CoA = (9Z)-hexadecenoyl-CoA + acetyl-CoA
Gene Ontology function: GO:0003988 acetyl-CoA C-acyltransferase activity
Comment: Inferred from experimental evidence in parent RHEA:78899.
Specific form of: a long-chain fatty acyl-CoA + acetyl-CoA = a long-chain 3-oxo-fatty acyl-CoA + CoA (RHEA:78899)
